Organism: Corynebacterium glutamicum (strain R)

Sub-pathway: (S)-lactate from pyruvate
Step 1 of 1: L-lactate dehydrogenase, gene ldh (cgR_2812), UniProt A4QHW5, EC 1.1.1.27
  (S)-lactate + NAD(+) = pyruvate + NADH + H(+) [RHEA:23444]
  Regulation: Allosterically activated by fructose 1,6-bisphosphate (FBP).
  Location: Cytoplasm
  Evidence for the pathway: by sequence model

Pathway: pyruvate fermentation to lactate (fermentation) in Corynebacterium glutamicum (strain R).
